Organism: Francisella tularensis subsp. mediasiatica (strain FSC147)

Sub-pathway: lipid IV(A) from (3R)-3-hydroxytetradecanoyl-[acyl-carrier-protein] and UDP-N-acetyl-alpha-D-glucosamine
Step 6 of 6: Tetraacyldisaccharide 4'-kinase, gene lpxK (FTM_0172), UniProt B2SF15, EC 2.7.1.130
  a lipid A disaccharide + ATP = a lipid IVA + ADP + H(+) [RHEA:67840]
  Function: Transfers the gamma-phosphate of ATP to the 4'-position of a tetraacyldisaccharide 1-phosphate intermediate (termed DS-1-P) to form tetraacyldisaccharide 1,4'-bis-phosphate (lipid IVA).
  Evidence for the pathway: by sequence model

Pathway: lipid IV(A) biosynthesis (glycolipid biosynthesis) in Francisella tularensis subsp. mediasiatica (strain FSC147).
